# BZIP53 regulon

Organism: Arabidopsis thaliana
Source: AGRIS AtRegNet

Activated targets (1):
- ERD5 (AT3G30775), Methylenetetrahydrofolate reductase family protein: direct, Weltmeier et al. 2006, PMID 16810321

Regulator gene: AT3G62420, basic region/leucine zipper motif 53
